Oleic Acid
Canis lupus familiaris, Comparative Toxicogenomics Database, MeSH D019301

Effects on cell and tissue processes:
- Almitrine promotes the reaction [Oleic Acid results in increased regulation of blood pressure], in Pulmonary Artery (PMID 1586044)
- Doxapram promotes the reaction [Oleic Acid results in increased regulation of blood pressure], in Pulmonary Artery (PMID 1586044)
- Oleic Acid results in increased regulation of blood pressure, in Pulmonary Artery (PMID 1586044)
